Equation: apo-[ACP] + CoA = holo-[ACP] + adenosine 3',5'-bisphosphate + H(+)
Participants:
- apo-[ACP]: GENERIC:9690; reactive part L-serine residue (CHEBI:29999)
- CoA [coenzyme A(4−)]: CHEBI:57287; formula C21H32N7O16P3S, charge -4; SMILES CC(C)(COP(=O)([O-])OP(=O)([O-])OC[C@H]1O[C@@H](n2cnc3c(N)ncnc32)[C@H](O)[C@@H]1OP(=O)([O-])[O-])[C@@H](O)C(=O)NCCC(=O)NCCS
- holo-[ACP]: GENERIC:9685; reactive part O-(pantetheine-4'-phosphoryl)-L-serine residue (CHEBI:64479)
- adenosine 3',5'-bisphosphate [adenosine 3',5'-bismonophosphate(4−)]: CHEBI:58343; formula C10H11N5O10P2, charge -4; SMILES Nc1ncnc2c1ncn2[C@@H]1O[C@H](COP(=O)([O-])[O-])[C@@H](OP(=O)([O-])[O-])[C@H]1O
- H(+) [hydron]: CHEBI:15378; formula H, charge 1; SMILES [H+]
Reaction SMILES (left to right): *N[C@@H](CO)C(*)=O.CC(C)(COP(=O)([O-])OP(=O)([O-])OC[C@H]1O[C@@H](N2C=NC3=C2N=CN=C3N)[C@H](O)[C@@H]1OP(=O)([O-])[O-])[C@@H](O)C(=O)NCCC(=O)NCCS>>*N[C@@H](COP(=O)([O-])OCC(C)(C)[C@@H](O)C(=O)NCCC(=O)NCCS)C(*)=O.NC1=NC=NC2=C1N=CN2[C@@H]1O[C@H](COP(=O)([O-])[O-])[C@@H](OP(=O)([O-])[O-])[C@H]1O.[H+]
Status: approved, chemically balanced.
General form of 1 reaction(s):
- apo-[BtrI ACP] + CoA = holo-[BtrI ACP] + adenosine 3',5'-bisphosphate + H(+) (RHEA:53968)

- Leptothrix cholodnii (strain ATCC 51168 / LMG 8142 / SP-6) (Leptothrix discophora (strain SP-6)): acpS (B1XZM3; by sequence model)
- Leuconostoc citreum (strain KM20): acpS (B1MX05; by sequence model)
- Leuconostoc mesenteroides subsp. mesenteroides (strain ATCC 8293 / DSM 20343 / BCRC 11652 / CCM 1803 / JCM 6124 / NCDO 523 / NBRC 100496 / NCIMB 8023 / NCTC 12954 / NRRL B-1118 / 37Y): acpS (Q03V72; by sequence model)
- Levilactobacillus brevis (strain ATCC 367 / BCRC 12310 / CIP 105137 / JCM 1170 / LMG 11437 / NCIMB 947 / NCTC 947) (Lactobacillus brevis): acpS (Q03T07; by sequence model)
- Ligilactobacillus salivarius (strain UCC118) (Lactobacillus salivarius): acpS (Q1WV15; by sequence model)
- Limosilactobacillus fermentum (strain NBRC 3956 / LMG 18251) (Lactobacillus fermentum): acpS (B2GA64; by sequence model)
- Limosilactobacillus reuteri (Lactobacillus reuteri): acpS (Q9FCV3; by sequence model)
- Limosilactobacillus reuteri (strain DSM 20016) (Lactobacillus reuteri): acpS (A5VI50; by sequence model)
- Limosilactobacillus reuteri subsp. reuteri (strain JCM 1112) (Lactobacillus reuteri): acpS (B2G5M8; by sequence model)
- Listeria innocua serovar 6a (strain ATCC BAA-680 / CLIP 11262): acpS (Q92DD0; by sequence model)
- Listeria monocytogenes serotype 4a (strain HCC23): acpS (B8DG74; by sequence model)
- Listeria monocytogenes serotype 4b (strain CLIP80459): acpS (C1L1F5; by sequence model)
- Listeria monocytogenes serotype 4b (strain F2365): acpS (Q721T0; by sequence model)
- Listeria monocytogenes serovar 1/2a (strain ATCC BAA-679 / EGD-e): acpS (Q8Y8L2; by sequence model)
- Listeria welshimeri serovar 6b (strain ATCC 35897 / DSM 20650 / CCUG 15529 / CIP 8149 / NCTC 11857 / SLCC 5334 / V8): acpS (A0AH03; by sequence model)
- Macrococcoides caseolyticum (strain JCSC5402) (Macrococcus caseolyticus): acpS (B9E8C4; by sequence model)
- Magnetococcus marinus (strain ATCC BAA-1437 / JCM 17883 / MC-1): acpS (A0L8S4; by sequence model)
- Maricaulis maris (strain MCS10) (Caulobacter maris): acpS (Q0APC3; by sequence model)
- Maridesulfovibrio salexigens (strain ATCC 14822 / DSM 2638 / NCIMB 8403 / VKM B-1763) (Desulfovibrio salexigens): acpS (C6BV78; by sequence model)
- Marinomonas sp. (strain MWYL1): acpS (A6VUP9; by sequence model)
- Mesorhizobium japonicum (strain LMG 29417 / CECT 9101 / MAFF 303099) (Mesorhizobium loti (strain MAFF 303099)): acpS (Q985A8; by sequence model)
- Methylibium petroleiphilum (strain ATCC BAA-1232 / LMG 22953 / PM1): acpS (A2SDH7; by sequence model)
- Methylobacterium nodulans (strain LMG 21967 / CNCM I-2342 / ORS 2060): acpS (B8IMY6; by sequence model)
- Methylobacterium radiotolerans (strain ATCC 27329 / DSM 1819 / JCM 2831 / NBRC 15690 / NCIMB 10815 / 0-1): acpS (B1LTR5; by sequence model)
- Methylobacterium sp. (strain 4-46): acpS (B0UE20; by sequence model)
- Methylocella silvestris (strain DSM 15510 / CIP 108128 / LMG 27833 / NCIMB 13906 / BL2): acpS (B8EK15; by sequence model)
- Methylorubrum extorquens (strain CM4 / NCIMB 13688) (Methylobacterium extorquens): acpS (B7L2A4; by sequence model)
- Methylorubrum extorquens (strain PA1) (Methylobacterium extorquens): acpS (A9W511; by sequence model)
- Methylorubrum populi (strain ATCC BAA-705 / NCIMB 13946 / BJ001) (Methylobacterium populi): acpS (B1Z872; by sequence model)
- Micrococcus luteus (strain ATCC 4698 / DSM 20030 / JCM 1464 / CCM 169 / CCUG 5858 / IAM 1056 / NBRC 3333 / NCIMB 9278 / NCTC 2665 / VKM Ac-2230) (Micrococcus lysodeikticus): acpS (C5CC21; by sequence model)
- Moorella thermoacetica (strain ATCC 39073 / JCM 9320): acpS (Q2RGI1; by sequence model)
- Mus musculus (Mouse): Aasdhppt (Q9CQF6; physiological direction left-to-right; by similarity)
- Mycobacterium bovis (strain ATCC BAA-935 / AF2122/97): acpS (P0A4W9; by sequence model)
- Mycobacterium bovis (strain BCG / Pasteur 1173P2): acpS (A1KLL9; by sequence model)
- Mycobacterium bovis (strain BCG / Tokyo 172 / ATCC 35737 / TMC 1019): acpS (C1AEZ0; by sequence model)
- Mycobacterium leprae (strain Br4923): acpS (B8ZR72; by sequence model)
- Mycobacterium leprae (strain TN): acpS (Q9X7E3; by sequence model)
- Mycobacterium marinum (strain ATCC BAA-535 / M): acpS (B2HPL7; by sequence model)
- Mycobacterium sp. (strain JLS): acpS (A3Q2R0; by sequence model)
- Mycobacterium sp. (strain KMS): acpS (A1UJA6; by sequence model)
- Mycobacterium sp. (strain MCS): acpS (Q1B5T0; by sequence model)
- Mycobacterium tuberculosis (strain ATCC 25177 / H37Ra): acpS (A5U5M1; by sequence model)
- Mycobacterium tuberculosis (strain CDC 1551 / Oshkosh): acpS (P9WQD2; by sequence model)
- Mycobacterium ulcerans (strain Agy99): acpS (A0PU93; by sequence model)
- Mycolicibacterium paratuberculosis (strain ATCC BAA-968 / K-10) (Mycobacterium paratuberculosis): acpS (Q73XH8; by sequence model)
- Mycolicibacterium smegmatis (strain ATCC 700084 / mc(2)155) (Mycobacterium smegmatis): acpS (A0R1H6; by sequence model)
- Mycoplasma capricolum subsp. capricolum (strain California kid / ATCC 27343 / NCTC 10154): acpS (Q2SS83; by sequence model)
- Mycoplasma mobile (strain ATCC 43663 / 163K / NCTC 11711) (Mesomycoplasma mobile): acpS (Q6KHG5; by sequence model)
- Mycoplasma mycoides subsp. mycoides SC (strain CCUG 32753 / NCTC 10114 / PG1): acpS (Q6MT35; by sequence model)
- Mycoplasmoides gallisepticum (strain R(low / passage 15 / clone 2)) (Mycoplasma gallisepticum): acpS (Q7NB74; by sequence model)
- Mycoplasmoides genitalium (strain ATCC 33530 / DSM 19775 / NCTC 10195 / G37) (Mycoplasma genitalium): acpS (Q9ZB79; by sequence model)
- Mycoplasmoides pneumoniae (strain ATCC 29342 / M129 / Subtype 1) (Mycoplasma pneumoniae): acpS (P75480; by sequence model)
- Mycoplasmopsis pulmonis (strain UAB CTIP) (Mycoplasma pulmonis): acpS (Q98R97; by sequence model)
- Myxococcus xanthus (strain DK1622): acpS (Q1D4A0; by sequence model)
- Natranaerobius thermophilus (strain ATCC BAA-1301 / DSM 18059 / JW/NM-WN-LF): acpS (B2A4X6; by sequence model)
- Nautilia profundicola (strain ATCC BAA-1463 / DSM 18972 / AmH): acpS (B9L9S0; by sequence model)
- Neisseria gonorrhoeae (strain ATCC 700825 / FA 1090): acpS (Q5F6P2; by sequence model)
- Neisseria gonorrhoeae (strain NCCP11945): acpS (B4RQ92; by sequence model)
- Neisseria meningitidis serogroup A / serotype 4A (strain DSM 15465 / Z2491): acpS (Q9RQW2; by sequence model)
- Neisseria meningitidis serogroup B (strain ATCC BAA-335 / MC58): acpS (P0A0Q5; by sequence model)
- Neisseria meningitidis serogroup C: acpS (P0A0Q6; by sequence model)
- Neisseria meningitidis serogroup C (strain 053442): acpS (A9M273; by sequence model)
- Neisseria meningitidis serogroup C / serotype 2a (strain ATCC 700532 / DSM 15464 / FAM18): acpS (A1KVH5; by sequence model)
- Nitratidesulfovibrio vulgaris (strain ATCC 29579 / DSM 644 / CCUG 34227 / NCIMB 8303 / VKM B-1760 / Hildenborough) (Desulfovibrio vulgaris): acpS (Q72AT2; by sequence model)
- Nitratidesulfovibrio vulgaris (strain DP4) (Desulfovibrio vulgaris): acpS (A1VCV8; by sequence model)
- Nitratidesulfovibrio vulgaris (strain DSM 19637 / Miyazaki F) (Desulfovibrio vulgaris): acpS (B8DPF0; by sequence model)
- Nitratiruptor sp. (strain SB155-2): acpS (A6Q3W1; by sequence model)
- Nitrobacter hamburgensis (strain DSM 10229 / NCIMB 13809 / X14): acpS (Q1QL52; by sequence model)
- Nitrobacter winogradskyi (strain ATCC 25391 / DSM 10237 / CIP 104748 / NCIMB 11846 / Nb-255): acpS (Q3SRB1; by sequence model)
- Nitrosococcus oceani (strain ATCC 19707 / BCRC 17464 / JCM 30415 / NCIMB 11848 / C-107): acpS (Q3JCY7; by sequence model)
- Nitrosomonas europaea (strain ATCC 19718 / CIP 103999 / KCTC 2705 / NBRC 14298): acpS (Q820I1; by sequence model)
- Nitrosomonas eutropha (strain DSM 101675 / C91 / Nm57): acpS (Q0AF73; by sequence model)
- Nitrosospira multiformis (strain ATCC 25196 / NCIMB 11849 / C 71): acpS (Q2Y864; by sequence model)
- Nocardia farcinica (strain IFM 10152): acpS (Q5Z0D8; by sequence model)
- Nocardioides sp. (strain ATCC BAA-499 / JS614): acpS (A1SF35; by sequence model)
- Oceanobacillus iheyensis (strain DSM 14371 / CIP 107618 / JCM 11309 / KCTC 3954 / HTE831): acpS (Q8ESK9; by sequence model)
- Oenococcus oeni (strain ATCC BAA-331 / PSU-1): acpS (Q04DI0; by sequence model)
- Oleidesulfovibrio alaskensis (strain ATCC BAA-1058 / DSM 17464 / G20) (Desulfovibrio alaskensis): acpS (Q30ZQ5; by sequence model)
- Onion yellows phytoplasma (strain OY-M): acpS (Q6YQD4; by sequence model)
- Orientia tsutsugamushi (strain Boryong) (Rickettsia tsutsugamushi): acpS (A5CDM0; by sequence model)
- Orientia tsutsugamushi (strain Ikeda) (Rickettsia tsutsugamushi): acpS (B3CQ27; by sequence model)
- Paenarthrobacter aurescens (strain TC1): acpS (A1R8P6; by sequence model)
- Paraburkholderia phymatum (strain DSM 17167 / CIP 108236 / LMG 21445 / STM815) (Burkholderia phymatum): acpS (B2JFK6; by sequence model)
- Paraburkholderia phytofirmans (strain DSM 17436 / LMG 22146 / PsJN) (Burkholderia phytofirmans): acpS (B2SZV1; by sequence model)
- Paracoccus denitrificans (strain Pd 1222): acpS (A1AZ41; by sequence model)
- Paramagnetospirillum magneticum (strain ATCC 700264 / AMB-1) (Magnetospirillum magneticum): acpS (Q2W515; by sequence model)
- Parvibaculum lavamentivorans (strain DS-1 / DSM 13023 / NCIMB 13966): acpS (A7HX46; by sequence model)
- Pectobacterium atrosepticum (strain SCRI 1043 / ATCC BAA-672) (Erwinia carotovora subsp. atroseptica): acpS (Q6D222; by sequence model)
- Pectobacterium carotovorum subsp. carotovorum (strain PC1): acpS (C6DBM7; by sequence model)
- Pediococcus pentosaceus (strain ATCC 25745 / CCUG 21536 / LMG 10740 / 183-1w): acpS (Q03DZ1; by sequence model)
- Pelagibacter ubique (strain HTCC1062): acpS (Q4FLS7; by sequence model)
- Pelobacter propionicus (strain DSM 2379 / NBRC 103807 / OttBd1): acpS (A1AR95; by sequence model)
- Pelodictyon phaeoclathratiforme (strain DSM 5477 / BU-1): acpS (B4SFE8; by sequence model)
- Petrotoga mobilis (strain DSM 10674 / SJ95): acpS (A9BJX6; by sequence model)
- Phenylobacterium zucineum (strain HLK1): acpS (B4RCU9; by sequence model)
- Photobacterium profundum (strain SS9): acpS (Q6LMS5; by sequence model)
- Photorhabdus laumondii subsp. laumondii (strain DSM 15139 / CIP 105565 / TT01) (Photorhabdus luminescens subsp. laumondii): acpS (Q7N1X9; by sequence model)
- Polaromonas naphthalenivorans (strain CJ2): acpS (A1VRS8; by sequence model)
- Polaromonas sp. (strain JS666 / ATCC BAA-500): acpS (Q126K7; by sequence model)
- Polynucleobacter asymbioticus (strain DSM 18221 / CIP 109841 / QLW-P1DMWA-1) (Polynucleobacter necessarius subsp. asymbioticus): acpS (A4SVW6; by sequence model)
- Polynucleobacter necessarius subsp. necessarius (strain STIR1): acpS (B1XTL7; by sequence model)
- Pongo abelii (Sumatran orangutan) (Pongo pygmaeus abelii): AASDHPPT (Q5NVE1; physiological direction left-to-right; by similarity)
- Protochlamydia amoebophila (strain UWE25): acpS (Q6MAG4; by sequence model)
- Pseudarthrobacter chlorophenolicus (strain ATCC 700700 / DSM 12829 / CIP 107037 / JCM 12360 / KCTC 9906 / NCIMB 13794 / A6) (Arthrobacter chlorophenolicus): acpS (B8HCG9; by sequence model)
- Pseudoalteromonas atlantica (strain T6c / ATCC BAA-1087): acpS (Q15PH8; by sequence model)
- Ralstonia nicotianae (strain ATCC BAA-1114 / GMI1000) (Ralstonia solanacearum): acpS (Q8Y0H7; by sequence model)
- Rattus norvegicus (Rat): Aasdhppt (B2RYJ4; physiological direction left-to-right; by similarity)
- Renibacterium salmoninarum (strain ATCC 33209 / DSM 20767 / JCM 11484 / NBRC 15589 / NCIMB 2235): acpS (A9WMF1; by sequence model)
- Rhizobium etli (strain ATCC 51251 / DSM 11541 / JCM 21823 / NBRC 15573 / CFN 42): acpS (Q2KAE5; by sequence model)
- Rhizobium etli (strain CIAT 652): acpS (B3PUN6; by sequence model)
- Rhizobium johnstonii (strain DSM 114642 / LMG 32736 / 3841) (Rhizobium leguminosarum bv. viciae): acpS (Q1MJ56; by sequence model)
- Rhizobium leguminosarum bv. trifolii (strain WSM2304): acpS (B5ZW71; by sequence model)
- Rhizobium meliloti (strain 1021) (Ensifer meliloti) (Sinorhizobium meliloti): acpS (Q92R49; by sequence model)
- Rhizobium rhizogenes (strain K84 / ATCC BAA-868) (Agrobacterium radiobacter): acpS (B9JC71; by sequence model)
- Rhizorhabdus wittichii (strain DSM 6014 / CCUG 31198 / JCM 15750 / NBRC 105917 / EY 4224 / RW1) (Sphingomonas wittichii): acpS (A5VD51; by sequence model)
- Rhodopirellula baltica (strain DSM 10527 / NCIMB 13988 / SH1): acpS (Q7UQA5; by sequence model)
- Rhodopseudomonas palustris (strain ATCC BAA-98 / CGA009): acpS (Q6N6C3; by sequence model)
- Rhodopseudomonas palustris (strain BisA53): acpS (Q07M73; by sequence model)
- Rhodopseudomonas palustris (strain BisB18): acpS (Q214J8; by sequence model)
- Rhodopseudomonas palustris (strain BisB5): acpS (Q136W1; by sequence model)
- Rhodopseudomonas palustris (strain HaA2): acpS (Q2IWU7; by sequence model)
- Rhodopseudomonas palustris (strain TIE-1): acpS (B3QJH2; by sequence model)
- Rhodospirillum centenum (strain ATCC 51521 / SW): acpS (B6IN03; by sequence model)
- Rickettsia africae (strain ESF-5): acpS (C3PP12; by sequence model)
- Rickettsia akari (strain Hartford): acpS (A8GP44; by sequence model)
- Rickettsia bellii (strain OSU 85-389): acpS (A8GW65; by sequence model)
- Rickettsia bellii (strain RML369-C): acpS (Q1RHU1; by sequence model)
- Rickettsia canadensis (strain McKiel): acpS (A8EYA8; by sequence model)
- Rickettsia conorii (strain ATCC VR-613 / Malish 7): acpS (Q92H90; by sequence model)
- Rickettsia felis (strain ATCC VR-1525 / URRWXCal2) (Rickettsia azadi): acpS (Q4UKX9; by sequence model)
- Rickettsia massiliae (strain Mtu5): acpS (A8F257; by sequence model)
- Rickettsia peacockii (strain Rustic): acpS (C4K1J2; by sequence model)
- Rickettsia prowazekii (strain Madrid E): acpS (Q9ZCX5; by sequence model)
- Rickettsia rickettsii (strain Iowa): acpS (B0BYC4; by sequence model)
- Rickettsia rickettsii (strain Sheila Smith): acpS (A8GSU8; by sequence model)
- Rickettsia typhi (strain ATCC VR-144 / Wilmington): acpS (Q68WF9; by sequence model)
- Roseiflexus castenholzii (strain DSM 13941 / HLO8): acpS (A7NPN5; by sequence model)
- Roseiflexus sp. (strain RS-1): acpS (A5US51; by sequence model)
- Roseobacter denitrificans (strain ATCC 33942 / OCh 114) (Erythrobacter sp. (strain OCh 114)) (Roseobacter denitrificans): acpS (Q16AI8; by sequence model)
- Ruegeria pomeroyi (strain ATCC 700808 / DSM 15171 / DSS-3) (Silicibacter pomeroyi): acpS (Q5LNK3; by sequence model)
- Ruegeria sp. (strain TM1040) (Silicibacter sp.): acpS (Q1GDH3; by sequence model)
- Ruminiclostridium cellulolyticum (strain ATCC 35319 / DSM 5812 / JCM 6584 / H10) (Clostridium cellulolyticum): acpS (B8I3U1; by sequence model)
- Ruthia magnifica subsp. Calyptogena magnifica: acpS (A1AWQ3; by sequence model)
- Saccharopolyspora erythraea (strain ATCC 11635 / DSM 40517 / JCM 4748 / NBRC 13426 / NCIMB 8594 / NRRL 2338): acpS (A4FPF7; by sequence model)
- Salinispora arenicola (strain CNS-205): acpS (A8M4B5; by sequence model)
- Salinispora tropica (strain ATCC BAA-916 / DSM 44818 / JCM 13857 / NBRC 105044 / CNB-440): acpS (A4XBI2; by sequence model)
- Salmonella agona (strain SL483): acpS (B5F1F7; by sequence model)
- Salmonella arizonae (strain ATCC BAA-731 / CDC346-86 / RSK2980): acpS (A9MGY0; by sequence model)
- Salmonella choleraesuis (strain SC-B67): acpS (Q57LD4; by sequence model)
- Salmonella dublin (strain CT_02021853): acpS (B5FRC1; by sequence model)
- Salmonella enteritidis PT4 (strain P125109): acpS (B5QTU4; by sequence model)
- Salmonella gallinarum (strain 287/91 / NCTC 13346): acpS (B5RD45; by sequence model)
- Salmonella heidelberg (strain SL476): acpS (B4TE11; by sequence model)
- Salmonella newport (strain SL254): acpS (B4T1F4; by sequence model)
- Salmonella paratyphi A (strain AKU_12601): acpS (B5BAT4; by sequence model)
- Salmonella paratyphi A (strain ATCC 9150 / SARB42): acpS (Q5PIJ4; by sequence model)
- Salmonella paratyphi B (strain ATCC BAA-1250 / SPB7): acpS (A9N1T5; by sequence model)
- Salmonella paratyphi C (strain RKS4594): acpS (C0PYH1; by sequence model)
- Salmonella schwarzengrund (strain CVM19633): acpS (B4TS10; by sequence model)
- Salmonella typhi: acpS (P63467; by sequence model); acpT (Q8Z259; by similarity)
- Salmonella typhimurium (strain LT2 / SGSC1412 / ATCC 700720): acpS (P63466; by sequence model); acpT (Q8ZLE2; by similarity)
- Schizosaccharomyces pombe (strain 972 / ATCC 24843) (Fission yeast): new8 (G2TRL9); lys7 (Q10474; curator inference; PMID:15546125)
- Serratia proteamaculans (strain 568): acpS (A8GI21; by sequence model)
- Shewanella amazonensis (strain ATCC BAA-1098 / SB2B): acpS (A1S3Y5; by sequence model)
- Shewanella baltica (strain OS155 / ATCC BAA-1091): acpS (A3D1W0; by sequence model)
- Shewanella baltica (strain OS185): acpS (A6WKR1; by sequence model)
- Shewanella baltica (strain OS195): acpS (A9L5P0; by sequence model)
- Shewanella baltica (strain OS223): acpS (B8EBP8; by sequence model)
- Shewanella denitrificans (strain OS217 / ATCC BAA-1090 / DSM 15013): acpS (Q12KI5; by sequence model)
- Shewanella frigidimarina (strain NCIMB 400): acpS (Q07Z00; by sequence model)
- Shewanella halifaxensis (strain HAW-EB4): acpS (B0TIW1; by sequence model)
- Shewanella loihica (strain ATCC BAA-1088 / PV-4): acpS (A3QBT1; by sequence model)
- Shewanella oneidensis (strain ATCC 700550 / JCM 31522 / CIP 106686 / LMG 19005 / NCIMB 14063 / MR-1): acpS (Q8EH77; by sequence model)
- Shewanella pealeana (strain ATCC 700345 / ANG-SQ1): acpS (A8H1D1; by sequence model)
- Shewanella piezotolerans (strain WP3 / JCM 13877): acpS (B8CQJ1; by sequence model)
- Shewanella putrefaciens (strain CN-32 / ATCC BAA-453): acpS (A4Y4K8; by sequence model)
- Shewanella sediminis (strain HAW-EB3): acpS (A8FSE0; by sequence model)
- Shewanella sp. (strain ANA-3): acpS (A0KZM8; by sequence model)
- Shewanella sp. (strain MR-4): acpS (Q0HGA2; by sequence model)
- Shewanella sp. (strain MR-7): acpS (Q0HSJ5; by sequence model)
- Shewanella sp. (strain W3-18-1): acpS (A1RMC3; by sequence model)
- Shewanella woodyi (strain ATCC 51908 / MS32): acpS (B1KI61; by sequence model)
- Shigella boydii serotype 18 (strain CDC 3083-94 / BS512): acpS (B2TXX6; by sequence model)
- Shigella boydii serotype 4 (strain Sb227): acpS (Q31XS4; by sequence model)
- Shigella dysenteriae serotype 1 (strain Sd197): acpS (Q32CV8; by sequence model)
- Shigella flexneri: acpS (Q83K24; by sequence model)
- Shigella flexneri serotype 5b (strain 8401): acpS (Q0T1U2; by sequence model)
- Shigella sonnei (strain Ss046): acpS (Q3YYV3; by sequence model)
- Shouchella clausii (strain KSM-K16) (Alkalihalobacillus clausii): acpS (Q5WJW1; by sequence model)
- Sinorhizobium fredii (strain NBRC 101917 / NGR234): acpS (C3M8S2; by sequence model)
- Sinorhizobium medicae (strain WSM419) (Ensifer medicae): acpS (A6U7A6; by sequence model)
- Sodalis glossinidius (strain morsitans): acpS (Q2NS17; by sequence model)
- Solibacter usitatus (strain Ellin6076): acpS (Q01RT7; by sequence model)
- Solidesulfovibrio magneticus (strain ATCC 700980 / DSM 13731 / RS-1) (Desulfovibrio magneticus): acpS (C4XGU1; by sequence model)
- Sphingopyxis alaskensis (strain DSM 13593 / LMG 18877 / RB2256) (Sphingomonas alaskensis): acpS (Q1GT99; by sequence model)
- Staphylococcus aureus (strain COL): acpS (Q5HED0; by sequence model)
- Staphylococcus aureus (strain JH1): acpS (A6U3F7; by sequence model)
- Staphylococcus aureus (strain JH9): acpS (A5IUL7; by sequence model)
- Staphylococcus aureus (strain MRSA252): acpS (Q6GF02; by sequence model)
- Staphylococcus aureus (strain MSSA476): acpS (Q6G7N8; by sequence model)
- Staphylococcus aureus (strain MW2): acpS (P63470; by sequence model)
- Staphylococcus aureus (strain Mu3 / ATCC 700698): acpS (A7X4P8; by sequence model)
- Staphylococcus aureus (strain Mu50 / ATCC 700699): acpS (P63468; by sequence model)
- Staphylococcus aureus (strain N315): acpS (P63469; by sequence model)
- Staphylococcus aureus (strain NCTC 8325 / PS 47): acpS (Q9ZAH6; by sequence model)
- Staphylococcus aureus (strain Newman): acpS (A6QIR6; by sequence model)
- Staphylococcus aureus (strain USA300 / TCH1516): acpS (A8Z4X4; by sequence model)
- Staphylococcus aureus (strain USA300): acpS (Q2FF54; by sequence model)
- Staphylococcus aureus (strain bovine RF122 / ET3-1): acpS (Q2YUI2; by sequence model)
- Staphylococcus carnosus (strain TM300): acpS (B9DMJ0; by sequence model)
- Staphylococcus epidermidis (strain ATCC 12228 / FDA PCI 1200): acpS (Q8CNK6; by sequence model)
- Staphylococcus epidermidis (strain ATCC 35984 / DSM 28319 / BCRC 17069 / CCUG 31568 / BM 3577 / RP62A): acpS (Q5HME4; by sequence model)
- Staphylococcus haemolyticus (strain JCSC1435): acpS (Q4L7V6; by sequence model)
- Staphylococcus saprophyticus subsp. saprophyticus (strain ATCC 15305 / DSM 20229 / NCIMB 8711 / NCTC 7292 / S-41): acpS (Q49Z25; by sequence model)
- Streptococcus agalactiae serotype III (strain NEM316): acpS (P63471; by sequence model)
- Streptococcus agalactiae serotype Ia (strain ATCC 27591 / A909 / CDC SS700): acpS (Q3JZK4; by sequence model)
- Streptococcus agalactiae serotype V (strain ATCC BAA-611 / 2603 V/R): acpS (P63472; by sequence model)
- Streptococcus equi subsp. equi (strain 4047): acpS (C0M6I4; by sequence model)
- Streptococcus equi subsp. zooepidemicus (strain H70): acpS (C0MEB8; by sequence model)
- Streptococcus equi subsp. zooepidemicus (strain MGCS10565): acpS (B4U177; by sequence model)
- Streptococcus mutans serotype c (strain ATCC 700610 / UA159): acpS (Q8DSF3; by sequence model)
- Streptococcus pneumoniae (strain 70585): acpS (C1C8T7; by sequence model)
- Streptococcus pneumoniae (strain ATCC 700669 / Spain 23F-1): acpS (B8ZMG2; by sequence model)
- Streptococcus pneumoniae (strain ATCC BAA-255 / R6): acpS (P0A2W7; by sequence model)
- Streptococcus pneumoniae (strain Hungary19A-6): acpS (B1I756; by sequence model)
- Streptococcus pneumoniae (strain JJA): acpS (C1CFR8; by sequence model)
- Streptococcus pneumoniae (strain P1031): acpS (C1CM35; by sequence model)
- Streptococcus pneumoniae (strain Taiwan19F-14): acpS (C1CSW0; by sequence model)
- Streptococcus pneumoniae serotype 19F (strain G54): acpS (B5E746; by sequence model)
- Streptococcus pneumoniae serotype 2 (strain D39 / NCTC 7466): acpS (Q04J73; by sequence model)
- Streptococcus pneumoniae serotype 4 (strain ATCC BAA-334 / TIGR4): acpS (P0A2W6; by sequence model)
- Streptococcus pyogenes serotype M1: acpS (Q99Y97; by sequence model)
- Streptococcus pyogenes serotype M12 (strain MGAS2096): acpS (Q1JA49; by sequence model)
- Streptococcus pyogenes serotype M12 (strain MGAS9429): acpS (Q1JK99; by sequence model)
- Streptococcus pyogenes serotype M18 (strain MGAS8232): acpS (P63474; by sequence model)
- Streptococcus pyogenes serotype M2 (strain MGAS10270): acpS (Q1JF93; by sequence model)
- Streptococcus pyogenes serotype M28 (strain MGAS6180): acpS (Q48RM7; by sequence model)
- Streptococcus pyogenes serotype M3 (strain ATCC BAA-595 / MGAS315): acpS (P0CZ50; by sequence model)
- Streptococcus pyogenes serotype M3 (strain SSI-1): acpS (P0CZ51; by sequence model)
- Streptococcus pyogenes serotype M4 (strain MGAS10750): acpS (Q1J544; by sequence model)
- Streptococcus pyogenes serotype M49 (strain NZ131): acpS (B5XI22; by sequence model)
- Streptococcus pyogenes serotype M5 (strain Manfredo): acpS (A2RCT2; by sequence model)
- Streptococcus pyogenes serotype M6 (strain ATCC BAA-946 / MGAS10394): acpS (Q5XAA3; by sequence model)
- Streptococcus sanguinis (strain SK36): acpS (A3CLD6; by sequence model)
- Streptococcus suis (strain 05ZYH33): acpS (A4VXE0; by sequence model)
- Streptococcus suis (strain 98HAH33): acpS (A4W3N6; by sequence model)
- Streptococcus thermophilus (strain ATCC BAA-250 / LMG 18311): acpS (Q5M2S6; by sequence model)
- Streptococcus thermophilus (strain ATCC BAA-491 / LMD-9): acpS (Q03IX7; by sequence model)
- Streptococcus thermophilus (strain CNRZ 1066): acpS (Q5LY70; by sequence model)
- Streptococcus uberis (strain ATCC BAA-854 / 0140J): acpS (B9DVI4; by sequence model)
- Streptomyces avermitilis (strain ATCC 31267 / DSM 46492 / JCM 5070 / NBRC 14893 / NCIMB 12804 / NRRL 8165 / MA-4680): acpS (Q82DL2; by sequence model)
- Streptomyces coelicolor (strain ATCC BAA-471 / A3(2) / M145): acpS (O86785; by sequence model)
- Streptomyces griseus subsp. griseus (strain JCM 4626 / CBS 651.72 / NBRC 13350 / KCC S-0626 / ISP 5235): acpS (B1W3W2; by sequence model)
- Sulfurimonas denitrificans (strain ATCC 33889 / DSM 1251) (Thiomicrospira denitrificans (strain ATCC 33889 / DSM 1251)): acpS (Q30SB4; by sequence model)
- Sulfurovum sp. (strain NBC37-1): acpS (A6Q7U5; by sequence model)
- Symbiobacterium thermophilum (strain DSM 24528 / JCM 14929 / IAM 14863 / T): acpS (Q67K77; by sequence model)
- Syntrophotalea carbinolica (strain DSM 2380 / NBRC 103641 / GraBd1) (Pelobacter carbinolicus): acpS (Q3A5V3; by sequence model)
- Syntrophus aciditrophicus (strain SB): acpS (Q2LTJ7; by sequence model)
- Thermoanaerobacter pseudethanolicus (strain ATCC 33223 / 39E) (Clostridium thermohydrosulfuricum): acpS (B0KD52; by sequence model)
- Thermoanaerobacter sp. (strain X514): acpS (B0K5Y6; by sequence model)
- Thermodesulfovibrio yellowstonii (strain ATCC 51303 / DSM 11347 / YP87): acpS (B5YJG8; by sequence model)
- Thermotoga maritima (strain ATCC 43589 / DSM 3109 / JCM 10099 / NBRC 100826 / MSB8): acpS (Q9WZF6; by sequence model)
- Thermus thermophilus (strain ATCC 27634 / DSM 579 / HB8): acpS (Q5SII1; by sequence model)
- Thermus thermophilus (strain ATCC BAA-163 / DSM 7039 / HB27): acpS (Q72IV9; by sequence model)
- Thiobacillus denitrificans (strain ATCC 25259 / T1): acpS (Q3SKU1; by sequence model)
- Treponema denticola (strain ATCC 35405 / DSM 14222 / CIP 103919 / JCM 8153 / KCTC 15104): acpS (Q73LF7; by sequence model)
- Treponema pallidum (strain DSM 117211 / Nichols): acpS (O83800; by sequence model)
- Treponema pallidum subsp. pallidum (strain SS14): acpS (B2S466; by sequence model)
- Trichlorobacter lovleyi (strain ATCC BAA-1151 / DSM 17278 / SZ) (Geobacter lovleyi): acpS (B3E694; by sequence model)
- Ureaplasma parvum serovar 3 (strain ATCC 27815 / 27 / NCTC 11736): acpS (B1AJ32; by sequence model)
- Ureaplasma parvum serovar 3 (strain ATCC 700970): acpS (Q9PQ97; by sequence model)
- Variovorax paradoxus (strain S110): acpS (C5CSF9; by sequence model)
- Verminephrobacter eiseniae (strain EF01-2): acpS (A1WKY6; by sequence model)
- Vesicomyosocius okutanii subsp. Calyptogena okutanii (strain HA): acpS (A5CWJ8; by sequence model)
- Vibrio atlanticus (strain LGP32) (Vibrio splendidus (strain Mel32)): acpS (B7VK75; by sequence model)
- Vibrio campbellii (strain ATCC BAA-1116): acpS (A7MZA4; by sequence model)
- Vibrio cholerae serotype O1 (strain ATCC 39315 / El Tor Inaba N16961): acpS (Q9KPB6; by sequence model)
- Vibrio cholerae serotype O1 (strain ATCC 39541 / Classical Ogawa 395 / O395): acpS (A5F5H4; by sequence model)
- Vibrio cholerae serotype O1 (strain M66-2): acpS (C3LR00; by sequence model)
- Vibrio parahaemolyticus serotype O3:K6 (strain RIMD 2210633): acpS (Q87LP3; by sequence model)
- Vibrio vulnificus (strain CMCP6): acpS (Q8DC72; by sequence model)
- Vibrio vulnificus (strain YJ016): acpS (Q7MHP2; by sequence model)
- Wigglesworthia glossinidia brevipalpis: acpS (Q8D303; by sequence model)
- Wolbachia pipientis subsp. Culex pipiens (strain wPip): acpS (B3CL63; by sequence model)
- Wolbachia pipientis wMel: acpS (Q73GW5; by sequence model)
- Wolbachia sp. subsp. Brugia malayi (strain TRS): acpS (Q5GTK4; by sequence model)
- Wolbachia sp. subsp. Drosophila simulans (strain wRi): acpS (C0R3N6; by sequence model)
- Wolinella succinogenes (strain ATCC 29543 / DSM 1740 / CCUG 13145 / JCM 31913 / LMG 7466 / NCTC 11488 / FDC 602W) (Vibrio succinogenes): acpS (Q7M803; by sequence model)
- Xanthobacter versatilis: acpS (A7IM60; by sequence model)
- Xenopus laevis (African clawed frog): aasdhppt (Q6DJH2; physiological direction left-to-right; by similarity)
- Yersinia enterocolitica serotype O:8 / biotype 1B (strain NCTC 13174 / 8081): acpS (A1JKK7; by sequence model)
- Yersinia pestis: acpS (Q8ZCP5; by sequence model)
- Yersinia pestis (strain Pestoides F): acpS (A4TKX4; by sequence model)
- Yersinia pestis bv. Antiqua (strain Angola): acpS (A9R406; by sequence model)
- Yersinia pestis bv. Antiqua (strain Antiqua): acpS (Q1C5D9; by sequence model)
- Yersinia pestis bv. Antiqua (strain Nepal516): acpS (Q1CKE0; by sequence model)
- Yersinia pseudotuberculosis serotype I (strain IP32953): acpS (Q667V4; by sequence model)
- Yersinia pseudotuberculosis serotype IB (strain PB1/+): acpS (B2KA43; by sequence model)
- Yersinia pseudotuberculosis serotype O:1b (strain IP 31758): acpS (A7FFU3; by sequence model)
- Yersinia pseudotuberculosis serotype O:3 (strain YPIII): acpS (B1JRD1; by sequence model)
- Zymomonas mobilis subsp. mobilis (strain ATCC 31821 / ZM4 / CP4): acpS (Q5NLS7; by sequence model)

Literature: PMID:12815048, PMID:9831524, PMID:23916562

Enzyme classification: EC 2.7.8.7, holo-[acyl-carrier-protein] synthase
Gene Ontology function: GO:0008897 holo-[acyl-carrier-protein] synthase activity
Cross-references: EcoCyc HOLO-ACP-SYNTH-RXN; MetaCyc HOLO-ACP-SYNTH-RXN; KEGG R01625
Rhea entry RHEA:12068. (part 2 of 2)
